MNXR184728: DNA ligase (ATP, ADP or GTP)

Reaction: a deoxyribonucleic acid + AMP + phosphate = ADP + 5-Phospho-terminated-DNAs + 3-Hydroxy-Terminated-DNAs
Mass and charge balanced.
Compounds:
- a deoxyribonucleic acid (MNXM162317; metacycM:DNA-N), C10H14O14P3*4, charge -3, SMILES [*]OP(=O)([O-])OC[C@H]1O[C@@H]([*])C[C@@H]1OP(=O)([O-])OC[C@H]1O[C@@H]([*])C[C@@H]1OP(=O)([O-])O[*]
- AMP (MNXM728294; chebi:456215), C10H12N5O7P, charge -2, SMILES NC1=NC=NC2=C1N=CN2[C@@H]1O[C@H](COP(=O)([O-])[O-])[C@@H](O)[C@H]1O
- phosphate (MNXM9; chebi:43474), HO4P, charge -2, SMILES [H]OP(=O)([O-])[O-]
- ADP (MNXM40333; chebi:456216), C10H12N5O10P2, charge -3, SMILES NC1=NC=NC2=C1N=CN2[C@@H]1O[C@H](COP(=O)([O-])OP(=O)([O-])[O-])[C@@H](O)[C@H]1O
- 5-Phospho-terminated-DNAs (MNXM488482; seedM:cpd22159), C5H7O9P2*2, charge -3, SMILES [*]OP(=O)([O-])O[C@H]1C[C@H]([*])O[C@@H]1COP(=O)([O-])[O-]
- 3-Hydroxy-Terminated-DNAs (MNXM728569; seedM:cpd22020), C5H8O6P*2, charge -1, SMILES [*]OP(=O)([O-])OC[C@H]1O[C@@H]([*])C[C@@H]1O
EC numbers: 6.5.1.7 (DNA ligase (ATP, ADP or GTP))

The same reaction in each source database:
- ModelSEED rxn42642: ADP + 3-Hydroxy-Terminated-DNAs + 5-Phospho-terminated-DNAs = Phosphate + AMP + H+ + DNA-N
